Slco1b2 mouse PMID:18413659
Organism: Mus musculus
Type: Gene Ontology causal activity model

Activities in causal order:
1. activity of Slco1b2 [PMID 18413659]
   is causally upstream of or within step 2 (xenobiotic transport) [PMID 18413659]

2. xenobiotic transport
   input: pravastatin [PMID 18413659]; rifampicin [PMID 18413659]
   occurs in: plasma [PMID 18413659]

3. activity of Slco1b2 [PMID 18413659]
   is causally upstream of or within step 4 (gene expression) [PMID 18413659]

4. gene expression
   input: Slco1a4 [PMID 18413659]; Slco2b1 [PMID 18413659]

5. activity of Slco1b2 [PMID 18413659]
   is causally upstream of or within step 6 (bilirubin transport) [PMID 18413659]

6. bilirubin transport
   occurs in: liver [PMID 18413659]

Gene products: Slco1a4, Slco1b2, Slco2b1